Pathway figure: Survival-Critical Genes Associated with Copy Number Alterations in Lung Adenocarcinoma
Paper: PMC8197496
Candidate Homo sapiens genes, from OCR of the figure and alias matching: ATR, ATM, BRCA2, ATRIP, BLM, BARD1, MLH1, RAD50, MRE11, IFNG, ATF1
